References for The Pore-forming Toxic Peptide, DinQ (DinQ) Family (TC 1.C.120)

Brielle, R., M.L. Pinel-Marie, and B. Felden. (2016). Linking bacterial type I toxins with their actions. Curr. Opin. Microbiol. 30: 114-121. [Epub: Ahead of Print]
Weel-Sneve, R., K.I. Kristiansen, I. Odsbu, B. Dalhus, J. Booth, T. Rognes, K. Skarstad, and M. Bjørås. (2013). Single transmembrane peptide DinQ modulates membrane-dependent activities. PLoS Genet 9: e1003260.